Hdac6 (MGI:MGI:1333752)
Organism: Mus musculus
Type: Gene Ontology causal activity model

Annotated activities:
- Hdac6 has alpha-tubulin binding [PMID 22174839]
- Hdac6 has beta-tubulin binding [PMID 12606581]
- Hdac6 has histone deacetylase activity [GO_REF:0000008]
- Hdac6 acts causally upstream of or within negative regulation of microtubule depolymerization [PMID 12486003]
- Hdac6 acts causally upstream of or within protein polyubiquitination [PMID 11689694]
- Hdac6 acts causally upstream of or within dendritic spine morphogenesis (occurs in cerebral cortex neuron) [PMID 24113571]
- Hdac6 acts causally upstream of or within regulation of fat cell differentiation [PMID 23126280]
- Hdac6 acts causally upstream of or within ubiquitin-dependent protein catabolic process via the multivesicular body sorting pathway [PMID 17785525]
- Hdac6 acts causally upstream of or within collateral sprouting (occurs in cerebral cortex neuron) [PMID 24113571]
- Hdac6 acts causally upstream of or within protein-containing complex disassembly [PMID 17785525]
- Hdac6 acts causally upstream of or within cellular response to misfolded protein [PMID 17785525]
- Hdac6 acts causally upstream of or within Hsp90 deacetylation [PMID 17785525]
- Hdac6 acts causally upstream of or within myotube differentiation [PMID 22174839]
- Hdac6 acts causally upstream of or within skeletal muscle tissue development [PMID 22174839]
- Hdac6 acts causally upstream of or within protein deacetylation [PMID 12486003]
- Hdac6 acts causally upstream of or within regulation of establishment of protein localization [PMID 22792322]
- Hdac6 acts causally upstream of or within aggresome assembly [PMID 16810319]
- Hdac6 acts causally upstream of or within tubulin deacetylation [PMID 17785525]
- Hdac6 acts causally upstream of or within ubiquitin-dependent protein catabolic process [PMID 16810319]
- Hdac6 has protein binding; input Trim50 [PMID 22792322]
- Hdac6 has protein binding; input Plaa [PMID 11689694]
- Hdac6 has protein binding; input Vcp [PMID 11689694]
- Hdac6 has protein binding; input Dysf [PMID 22174839]
- Hdac6 has protein binding; input Septin7; occurs in brain; occurs in cerebral cortex neuron [PMID 24113571]
- Hdac6 has tubulin deacetylase activity [PMID 22174839]
- Hdac6 has ubiquitin binding [PMID 16810319]
Other statements:
- Hdac6 (located in cell body (part of cerebral cortex neuron)) [PMID 24113571]
- Hdac6 (located in cytoplasm) [PMID 11689694]
- Hdac6 (located in microtubule cytoskeleton) [PMID 12606581]
- Hdac6 (located in neuron projection (part of cerebral cortex neuron)) [PMID 24113571]
- Hdac6 (located in nucleus) [PMID 12486003]
- Hdac6 (located in plasma membrane) [PMID 22174839]
- Hdac6 (part of cytoplasmic ubiquitin ligase complex) [PMID 11689694]
- Hdac6 (part of protein-containing complex) [PMID 17785525]